A biochemical reaction

[Equation]
Presqualene diphosphate + H2O <=> Hydroxysqualene + Diphosphate

[Compounds]
- H2O (C00001, H2O)
- Diphosphate (C00013, H4P2O7)
- Presqualene diphosphate (C03428, C30H52O7P2)
- Hydroxysqualene (C21116, C30H50O)

[Substrate-product pairs]
- Presqualene diphosphate / Hydroxysqualene (RC03432)

The reaction described above: presqualene-diphosphate diphosphate-lyase (adding water; hydroxysqualene-forming)
KEGG reaction R11410

[Enzymes]
- hydroxysqualene synthase (EC 4.2.3.156)

[Cross-references]
- RHEA: 47987
